Aga (MGI:MGI:104873)
Organism: Mus musculus
Type: Gene Ontology causal activity model

Annotated activities:
- Aga has N4-(beta-N-acetylglucosaminyl)-L-asparaginase activity [direct assay: PMID 8586423]
Other statements:
- Aga (located in lysosome) [direct assay: PMID 29514215]